Organism: Homo sapiens
Source: CORUM
Cell line: Jurkat cells
Purification: anti bait coimmunoprecipitation; anti tag coimmunoprecipitation
Reference: PMID 17420479

Subunits (2):
- LCP2 (lymphocyte cytosolic protein 2): Lymphocyte cytosolic protein 2
- ITK (IL2 inducible T cell kinase): Tyrosine-protein kinase ITK/TSK

Complex: ITK-LCP2 complex
The authors show that catalytically active ITK is found primarily in complex with SLP-76. Further they demonstrate that a continued interaction with SLP-76 is required to maintain ITK in an active state.
Synonyms: ITK-SLP-76 complex, anti-TCR stimulated
Functions: signaling; phosphatidylinositol-mediated signaling; response to stimulus
